Kinetic measurements of one enzymatic reaction
Homo sapiens: aldehyde dehydrogenase (NAD+) (EC 1.2.1.3), ALDH2 (P05091). Source: Kinetics and Specificity of Human Liver Aldehyde Dehydrogenases toward Aliphatic, Aromatic, and Fused Polycyclic Aldehydes (PMID 8605195).
  forward direction; tissue liver; pH 9.5, 25 °C; kcat 3.167 ± 0.5 s^-1, Km(7-Methoxycoumarin-4-carboxaldehyde) 2.8e-07 ± 3.5e-08 M

Reaction: NAD+ + H2O + 7-Methoxycoumarin-4-carboxaldehyde <-> NADH + H+ + 7-Methoxycoumarin-4-carboxylate (SABIO-RK)
MetaNetX Reaction: MNXR133051